L-arginine degradation via AST pathway in Burkholderia pseudomallei (strain 1710b)

Class: Amino-acid degradation

Sub-pathway: L-glutamate and succinate from L-arginine
Step 2 of 5: N-succinylarginine dihydrolase, gene astB (BURPS1710b_2842), UniProt Q3JQC7, EC 3.5.3.23
  N(2)-succinyl-L-arginine + 2 H2O + 2 H(+) = N(2)-succinyl-L-ornithine + 2 NH4(+) + CO2 [RHEA:19533]
  Function: Catalyzes the hydrolysis of N(2)-succinylarginine into N(2)-succinylornithine, ammonia and CO(2).
  Evidence for the pathway: by sequence model
Step 4 of 5: N-succinylglutamate 5-semialdehyde dehydrogenase, gene astD (BURPS1710b_2843), UniProt Q3JQC6, EC 1.2.1.71
  N-succinyl-L-glutamate 5-semialdehyde + NAD(+) + H2O = N-succinyl-L-glutamate + NADH + 2 H(+) [RHEA:10812]
  Function: Catalyzes the NAD-dependent reduction of succinylglutamate semialdehyde into succinylglutamate.
  Evidence for the pathway: by sequence model
Step 5 of 5: Succinylglutamate desuccinylase, gene astE (BURPS1710b_2841), UniProt Q3JQC8, EC 3.5.1.96
  N-succinyl-L-glutamate + H2O = L-glutamate + succinate [RHEA:15169]
  Cofactors: Zn(2+)
  Evidence for the pathway: by sequence model
